Pathway: UDP-L-arabinose biosynthesis
Organism: Pisum sativum (Garden pea) (Lathyrus oleraceus)

Class: Nucleotide-sugar biosynthesis

Sub-pathway: UDP-L-arabinose from UDP-alpha-D-xylose
Step 1 of 1: Bifunctional UDP-glucose 4-epimerase and UDP-xylose 4-epimerase 1, gene UGE1, UniProt B0M3E8, EC 5.1.3.2, 5.1.3.5
  UDP-alpha-D-glucose = UDP-alpha-D-galactose [RHEA:22168] PMID:19754426
  UDP-beta-L-arabinopyranose = UDP-alpha-D-xylose [RHEA:11320] PMID:19754426
  Cofactors: NAD(+)
  Regulation: Inhibited by Hg(2+).
  Function: Catalyzes the interconversion between UDP-glucose and UDP-galactose and the interconversion between UDP-arabinose and UDP-xylose.
  Evidence for the pathway: curator inference
